Glycolysis in Solanum tuberosum (Potato)

Class: Carbohydrate degradation

Sub-pathway: D-glyceraldehyde 3-phosphate and glycerone phosphate from D-glucose
Step 1 of 4: Hexokinase-1, gene HXK1, UniProt O64390, EC 2.7.1.1
  a D-hexose + ATP => a D-hexose 6-phosphate + ADP + H(+) [RHEA:22740] PMID:10482667
  D-fructose + ATP => D-fructose 6-phosphate + ADP + H(+) [RHEA:16125] PMID:10482667
  D-glucose + ATP => D-glucose 6-phosphate + ADP + H(+) [RHEA:17825] PMID:10482667
  Location: Plastid, chloroplast outer membrane; Single-pass membrane protein
  Function: Fructose and glucose phosphorylating enzyme. May be involved in the phosphorylation of glucose during the export from plastids to cytosol. Seems neither to be involved in cell sugar sensing nor in carbohydrate metabolism in tuber.
  Evidence for the pathway: curator inference (PMID:10482667)
Step 1 of 4: Hexokinase-2, gene HXK2, UniProt Q9SQ76, EC 2.7.1.1
  a D-hexose + ATP => a D-hexose 6-phosphate + ADP + H(+) [RHEA:22740] PMID:12090625
  D-fructose + ATP => D-fructose 6-phosphate + ADP + H(+) [RHEA:16125] PMID:12090625
  D-glucose + ATP => D-glucose 6-phosphate + ADP + H(+) [RHEA:17825] PMID:12090625
  Location: Plastid, chloroplast outer membrane; Single-pass membrane protein
  Evidence for the pathway: curator inference (PMID:12090625)
Step 3 of 4: Pyrophosphate--fructose 6-phosphate 1-phosphotransferase subunit alpha, gene PFP-ALPHA, UniProt P21342
  Regulation: Allosterically activated by fructose 2,6-bisphosphate.
  Location: Cytoplasm
  Function: Regulatory subunit of pyrophosphate--fructose 6-phosphate 1-phosphotransferase.
  Evidence for the pathway: by sequence model
Step 3 of 4: Pyrophosphate--fructose 6-phosphate 1-phosphotransferase subunit beta, gene PFP-BETA, UniProt P21343, EC 2.7.1.90
  beta-D-fructose 6-phosphate + diphosphate = beta-D-fructose 1,6-bisphosphate + phosphate + H(+) [RHEA:13613]
  Cofactors: Mg(2+)
  Regulation: Allosterically activated by fructose 2,6-bisphosphate.
  Location: Cytoplasm
  Function: Catalytic subunit of pyrophosphate--fructose 6-phosphate 1-phosphotransferase. Catalyzes the phosphorylation of D-fructose 6-phosphate, the first committing step of glycolysis. Uses inorganic phosphate (PPi) as phosphoryl donor instead of ATP like common ATP-dependent phosphofructokinases (ATP-PFKs), which renders the reaction reversible, and can thus function both in glycolysis and gluconeogenesis.
  Evidence for the pathway: by sequence model

Sub-pathway: pyruvate from D-glyceraldehyde 3-phosphate
Step 5 of 5: Pyruvate kinase, cytosolic isozyme, UniProt P22200, EC 2.7.1.40
  pyruvate + ATP = phosphoenolpyruvate + ADP + H(+) [RHEA:18157]
  Cofactors: Mg(2+), K(+)
  Location: Cytoplasm
